ALS2: pathway-derived functional interactions
Reactome functional interaction network. Organism: Homo sapiens.

ALS2 acts on [catalysis] CHM, CHML, GDI1, GDI2, RAB5A.